EC 2.5.1.117: homogentisate solanesyltransferase

Other names: HST
Class: Transferases (EC 2.-.-.-) > Transferring alkyl or aryl groups, other than methyl groups (EC 2.5.-.-) > Transferring alkyl or aryl groups, other than methyl groups (EC 2.5.1.-)
Reaction catalysed:
- all-trans-nonaprenyl diphosphate + homogentisate + H(+) = 2-methyl-6-(all-trans-nonaprenyl)benzene-1,4-diol + CO2 + diphosphate
Rhea reactions: all-trans-nonaprenyl diphosphate + homogentisate + H(+) = 2-methyl-6-(all-trans-nonaprenyl)benzene-1,4-diol + CO2 + diphosphate (RHEA:37995)
Comments:
- Part of the biosynthesis pathway of plastoquinol-9.
- The enzymes purified from the plant Arabidopsis thaliana and the alga Chlamydomonas reinhardtii are also active in vitro with unsaturated C10-C20 prenyl diphosphates, producing main products that are not decarboxylated.
Cofactors recorded on its proteins: Mg(2+) (1), Mn(2+) (1)

Swiss-Prot proteins (2 in 2 organisms):
- Arabidopsis thaliana (Mouse-ear cress): HST (Q1ACB3)
- Chlamydomonas reinhardtii (Chlamydomonas smithii): HST (A1JHN0)
